ADAM22 (ADAM metallopeptidase domain 22)
Homo sapiens, PhosphoSitePlus regulatory sites

Protein type: Cell adhesion; Membrane protein, integral; Motility/polarity/chemotaxis
UniProt: Q9P0K1

Modified sites with a known effect (2):
- S834 phosphorylation: NGRPRSNsWQGNLGG | function: protein stabilization; molecular association, regulation; intracellular localization | protein binding: 14-3-3 beta (induced); 14-3-3 theta (induced); 14-3-3 zeta (induced); 14-3-3 epsilon (induced); 14-3-3 gamma (induced); 14-3-3 eta (induced) | PMID 16868027
- S857 phosphorylation: RFRPRSNsTETLSPA | function: protein stabilization; molecular association, regulation; intracellular localization | protein binding: 14-3-3 beta (induced); 14-3-3 theta (induced); 14-3-3 zeta (induced); 14-3-3 epsilon (induced); 14-3-3 gamma (induced); 14-3-3 eta (induced) | PMID 16868027
